Relations of Homo sapiens SF3B5 in Comparative Toxicogenomics Database, through Pathway Commons
Gene-to-gene relations here were derived automatically, often by joining two papers through a shared chemical. They need not mean that one gene acts on the other.

SF3B5 has its state changed by AQP7 [PMID 11972053, 32406909]; AQP9 [PMID 11972053, 19341753, 32406909]; AS3MT [PMID 28537708, 32406909]; CTSL [PMID 23968587, 32406909]; GSTO1 [PMID 16930657, 32406909]; PNP [PMID 12928150, 19248796, 32406909]; SLCO1B1 [PMID 16479312, 32406909].
SF3B5 is affected by 1,1,1-Trichloro-2-(o-chlorophenyl)-2-(p-chlorophenyl)ethane [PMID 19371625]; 2-palmitoylglycerol [PMID 37199045]; CGP 52608 [PMID 28238834]; Resveratrol [PMID 19371625]; Vitamin E [PMID 19244175]; aristolochic acid A [PMID 33212167]; arsenite(3-) [PMID 32406909]; benzo[a]pyrene [PMID 27901495]; bisphenol A [PMID 19371625, 25181051, 33221593]; chloropicrin [PMID 26352163]; cobalt dichloride [PMID 19376846, 24386269]; copper(II) sulfate [PMID 19549813]; cyclosporin A [PMID 20106945, 25562108, 27989131]; disodium selenite [PMID 18175754]; doxorubicin [PMID 29803840]; ethyl methanesulfonate [PMID 23649840]; fonofos [PMID 22847954]; genistein [PMID 19371625]; hydrogen peroxide [PMID 21179406]; ivermectin [PMID 32959892]; parathion [PMID 22847954]; perfluorooctane-1-sulfonic acid [PMID 24301089]; sodium arsenite [PMID 28595984, 29319823, 34032870]; terbufos [PMID 22847954]; valproic acid [PMID 23179753, 25979313, 29154799].
SF3B5 is affected by zearalenone [PMID 19371625].
SF3B5 is in a complex with G3BP1; RORA.